Brain tissues
Organism: Homo sapiens
Source: UniProt tissue, tissue

Members (6):
1. B3GNT4, FLT1, FSD1, OXGR1, PRSS33, STK3